Organism: Rattus norvegicus (Rat)

Sub-pathway: L-cysteine from L-homocysteine and L-serine
Step 1 of 2: Cystathionine beta-synthase, gene Cbs, UniProt P32232, EC 4.2.1.22
  L-homocysteine + L-serine = L,L-cystathionine + H2O [RHEA:10112]
  Cofactors: pyridoxal 5'-phosphate
  Regulation: Allosterically activated by S-adenosyl-methionine/AdoMet. Activated by S-adenosylhomocysteine/AdoHcy. Binds non-covalently to a heme group that may control the redox sensitivity of the enzyme.
  Location: Cytoplasm. Nucleus
  Evidence for the pathway: by similarity
Step 2 of 2: Cystathionine gamma-lyase, gene Cth, UniProt P18757, EC 4.4.1.1, 4.4.1.2
  L,L-cystathionine + H2O => 2-oxobutanoate + L-cysteine + NH4(+) [RHEA:14005] PMID:13525371, PMID:6456763
  L-homoserine => 2-oxobutanoate + NH4(+) [RHEA:24923] PMID:13525371
  L-selenocystathionine + H2O => L-selenocysteine + 2-oxobutanoate + NH4(+) [RHEA:31151] PMID:6456763
  L-cysteine + H2O => hydrogen sulfide + pyruvate + NH4(+) + H(+) [RHEA:24931]
  L-homocysteine + H2O => 2-oxobutanoate + hydrogen sulfide + NH4(+) + H(+) [RHEA:14501]
  Cofactors: pyridoxal 5'-phosphate
  Location: Cytoplasm
  Function: Catalyzes the last step in the trans-sulfuration pathway from L-methionine to L-cysteine in a pyridoxal-5'-phosphate (PLP)-dependent manner, which consists on cleaving the L,L-cystathionine molecule into L-cysteine, ammonia and 2-oxobutanoate (Probable) (PubMed:13525371). Part of the L-cysteine derived from the trans-sulfuration pathway is utilized for biosynthesis of the ubiquitous antioxidant glutathione. Besides its role in the conversion of L-cystathionine into L-cysteine, it utilizes L-cysteine and L-homocysteine as substrates (at much lower rates than L,L-cystathionine) to produce hydrogen sulfide (H2S). In vitro, it converts two L-cysteine molecules into lanthionine and H2S, and two L-homocysteine molecules to homolanthionine and H2S, which can be particularly relevant under conditions of severe hyperhomocysteinemia. Lanthionine and homolanthionine are structural homologs of L,L-cystathionine that differ by the absence or presence of an extra methylene group, respectively. Acts as a cysteine-protein sulfhydrase by mediating sulfhydration of target proteins: sulfhydration consists of converting -SH groups into -SSH on specific cysteine residues of target proteins such as GAPDH, PTPN1 and NF-kappa-B subunit RELA, thereby regulating their function. By generating the gasotransmitter H2S, it participates in a number of physiological processes such as vasodilation, bone protection, and inflammation (By similarity). Plays an essential role in myogenesis by contributing to the biogenesis of H2S in skeletal muscle tissue (By similarity). Can also accept homoserine as substrate (PubMed:13525371). Catalyzes the elimination of selenocystathionine (which can be derived from the diet) to yield selenocysteine, ammonia and 2-oxobutanoate (Probable).
  Evidence for the pathway: curator inference (PMID:13525371)

Pathway: L-cysteine biosynthesis (amino-acid biosynthesis) in Rattus norvegicus (Rat).
